Pathway figure: V-ATPase in cell death and cancer
Paper: The V-ATPases in cancer and cell death. Fangquan Chen, et al. Cancer Gene Ther. 2022 May 3 ;29(11):1529-1541. PMC9063253, F4
Candidate Homo sapiens genes, from OCR of the figure and alias matching: STAT3, TMBIM6, CFLAR, CASP8, BCL2L11, BAK1, TNFSF10, BAX, CASP3, GPX4, CA9, TFEB, MTOR, SLC40A1
Candidate Mus musculus genes, from OCR of the figure and alias matching: Stat3, Tmbim6, Cflar, Casp8, Bcl2l11, Bak1, Tnfsf10, Bax, Casp3, Ctsd, Ctsl, Ctsb, Gpx4, Tfeb, Mtor, Slc40a1

Caption: A Anoikis is a mechanism for the elimination of detached cells that can be induced by inhibiting V-ATPase or STAT3 in cancer cells. ROS plays the opposite role in anoikis according to the stage. B Lysosome-dependent cell death is driven by lysosomal membrane permeabilization (LMP), which can be inhibited by V-ATPase. C Alkaliptosis is caused by CA9 downregulation and subsequent intracellular pH upregulation in cancer cells. Increased interaction between V-ATPase subunit d1 and STAT3 promotes JTC801-induced alkaliptosis. D V-ATPase plays a dual role in apoptosis. On the one hand, V-ATPase inhibits the mitochondrial apoptotic pathway by inhibiting the BAX/BAK1 complex or increasing TMBIM6-mediated degradation of misfolded proteins via lysosome (Lys). On the other hand, V-ATPase-mediated TNFSF10 production triggers CASP8-dependent apoptosis. E Ferroptosis is a type of iron-dependent cell death caused by lipid peroxidation and oxidative damage of lysosomal membranes to release CTSB. V-ATPase inhibits ferroptosis by activating TFEB-dependent SOD production. V-ATPase-mediated autophagy may promote ferroptosis by selectively degrading anti-ferroptotic regulators. ARNTL aryl hydrocarbon receptor nuclear translocator-like, BAK1 BCL2 antagonist/killer 1, BAX BCL2-associated X, apoptosis regulator, BCL2L11 BCL2-like 11, CA9 carbonic anhydrase IX, CASP8 caspase 8, CFLAR CASP8 and FADD-like apoptosis regulator, CTSB cathepsin B, CTSD cathepsin D, CTSL cathepsin L, GPX4 glutathione peroxidase 4, mTOR mechanistic target of rapamycin kinase, ROS reactive oxygen species, SLC40A1 solute carrier family 40 member 1, SOD superoxide dismutase, STAT3 signal transducer and activator of transcription 3, TFEB transcription factor EB, TMBIM6 transmembrane BAX inhibitor motif containing 6, TNFSF10 TNF superfamily member 10.
